An enzyme

Reaction
acetyl-CoA + 1-alkyl-sn-glycero-3-phosphocholine = CoA + 2-acetyl-1-alkyl-sn-glycero-3-phosphocholine

Reactions in KEGG
Acetyl-CoA + 1-Organyl-2-lyso-sn-glycero-3-phosphocholine <=> CoA + 2-Acetyl-1-alkyl-sn-glycero-3-phosphocholine (R03437)

Substrates
acetyl-CoA; 1-alkyl-sn-glycero-3-phosphocholine

Products
CoA; 2-acetyl-1-alkyl-sn-glycero-3-phosphocholine

Pathways
Ether lipid metabolism (map00565)
Metabolic pathways (map01100)

Name of this enzyme: 1-alkylglycerophosphocholine O-acetyltransferase
EC 2.3.1.67
Class: Transferases > Acyltransferases > Transferring groups other than aminoacyl groups
Systematic name: acetyl-CoA:1-alkyl-sn-glycero-3-phosphocholine 2-O-acetyltransferase
Also called: acetyl-CoA:1-alkyl-2-lyso-sn-glycero-3-phosphocholine 2-O-acetyltransferase; acetyl-CoA:lyso-PAF acetyltransferase; 1-alkyl-2-lysolecithin acetyltransferase; acyl-CoA:1-alkyl-sn-glycero-3-phosphocholine acyltransferase; blood platelet-activating factor acetyltransferase; lyso-GPC:acetyl CoA acetyltransferase; lyso-platelet activating factor:acetyl-CoA acetyltransferase; lysoPAF:acetyl CoA acetyltransferase; PAF acetyltransferase; platelet-activating factor acylhydrolase; platelet-activating factor-synthesizing enzyme; 1-alkyl-2-lyso-sn-glycero-3-phosphocholine acetyltransferase; lyso-platelet-activating factor:acetyl-CoA acetyltransferase

Orthologs
lysophosphatidylcholine acyltransferase / lyso-PAF acetyltransferase (LPCAT1_2, K13510): human LPCAT2, LPCAT1; Arabidopsis AT1G80950, AT2G45670

History
EC 2.3.1.67 created 1984

References
Wykle RL et al. Enzymatic synthesis of 1-alkyl-2-acetyl-sn-glycero-3-phosphocholine, a hypotensive and platelet-aggregating lipid. J Biol Chem 255:10256-60 (1980) PMID:7430122
